Pathway figure: Caloric Restriction and the Adipokine Leptin alter the SDF-1 signaling axis in Bone Marrow and in Bone Marrow Derived Mesenchymal Stem Cells
Paper: Caloric Restriction and the Adipokine Leptin alter the SDF-1 signaling axis in Bone Marrow and in Bone Marrow Derived Mesenchymal Stem Cells. Sudharsan Periyasamy-Thandavan, et al. Mol Cell Endocrinol. ;410:64-72. PMC4706462, F11

Caption: BMSC leptin receptor levels decline with age and reduce sensitivity to leptin. Caloric restriction increases leptin sensitivity, potentially via increasing the expression of Leptin receptor, as well as mediating affects on nutrient signaling pathways that can interact with the SDF-1 axis, such as HIF-1 and mTOR. The addition of peripheral leptin is permissive for BMSCs to move down the osteogenic pathway and reduces BM adiposity, while increasing bone formation. The addition of Leptin enhances CXCR4 downstream signaling.
